Pathway figure: The complex interplay between ER stress and liver damage and transformation(1) Unremediable ER stress in hepatocytes can elicit cell death, which might proceed through apoptotic, necrotic, or pyroptotic pathways or a combination thereof
Paper: Liver function and dysfunction: a unique window into the physiological reach of ER stress and the unfolded protein response. D. Thomas Rutkowski. FEBS J. 2019 Jan;286(2):356-378. PMC6056347, F3
Text mining of the figure suggests these Homo sapiens genes: IL16, NLRP3, CASP1, CASP3

Caption: The complex interplay between ER stress and liver damage and transformation(1) Unremediable ER stress in hepatocytes can elicit cell death, which might proceed through apoptotic, necrotic, or pyroptotic pathways or a combination thereof. Hepatocytes subjected to ER stress also can secrete pro-inflammatory signals such as TNFα or other factors. Hepatocyte cell death stimulates macrophage activation (2) and secretion of inflammatory cytokines (3), and activation might represent its own ER stress in the macrophage. Likewise, inflammation promotes hepatic stellate cell activation (4), including production and extrusion of collagen through the secretory pathway. The combination of inflammatory cytokines and fibrotic deposition stimulates compensatory hepatocyte proliferation which, if unchecked, can promote tumorigenesis (5).
